Type: protein
Organism: Homo sapiens

Curated causal relations that act on it:
ERK1/2 (protein family: MAPK3, MAPK1) up-regulates the activity of [this protein] by phosphorylation at Thr157 (ARLVPIDtPNHLQRQ).
  Evidence (PMID 28716524; Homo sapiens, KYSE-30 cell): [this protein] binds and ubiquitinates caspase-9.Phosphorylation of [this protein] by ERK is required for the association of [this protein] and caspase-9. [this protein] suppressing caspase-9 activation is dependent on T157 phosphorylation by ERK.

Ub:E2 (complex: E2 conjugating enzyme, Ubiquitin) up-regulates the activity of [this protein] by ubiquitination.
  Evidence (PMID 34199813; Homo sapiens): The ubiquitination process is mediated sequentially by three classes of enzymes consisting of a Ub-activating enzyme E1, a Ub-conjugating enzyme E2, and a Ub ligase E3. Ub is first activated by E1 in an adenosine 5′-triphosphate (ATP)-dependent manner t

Regulated entity: HECTD3
Identifier: Q5T447
Protein name: E3 ubiquitin-protein ligase HECTD3